Extracellular L-Phenylalanine (L-Phe) signalling pathway mediated by the Ssy1-Ptr3-Ssy5 (SPS) sensor system
Sensing, Uptake and Catabolism of L-Phenylalanine During 2-Phenylethanol Biosynthesis via the Ehrlich Pathway in Saccharomyces cerevisiae. Jun Dai, et al. Front Microbiol. 2021;12:601963. PMC7947893, Figure 1

Extracellular L-Phenylalanine (L-Phe) signalling pathway mediated by the Ssy1-Ptr3-Ssy5 (SPS) sensor system. When L-Phe is the sole nitrogen source, Ssy1 may react to it and recruit casein kinase Yck1/2 to phosphorylate the N-terminus of Ssy5. The N-terminus of Ssy5 is ubiquitinated and degraded to free the Cat domain, which cleaves the N-terminal regulatory domains of Stp1 and Stp2. The shorter forms of Stp1 and Stp2 target the nucleus and bind the UASAA elements AGP1 and BAP2, activating expression of these genes. Then, Agp1p and Bap2p are secreted into the membrane of the endoplasmic reticulum, where they are processed, modified, and transferred to the Golgi apparatus for further processing and packaging. Finally, Agp1p and Bap2p are localized to the cell membrane and transport extracellular L-Phe into cells.
